Organism: Bacillus subtilis 168
Source: SubtiWiki

Repressed targets (2):
Operon citA-yhdF
  - citA (BSU_09440), minor citrate synthase
  - yhdF (BSU_09450), unknown

Regulon: citR regulon
transcriptional repressor (LysR family)
Regulator gene: transcriptional regulator CitR (LysR family)
Function: regulation of the minor citrate synthase
Locus: BSU_09430
